1-(9Z-octadecenoyl)-sn-glycero-3-phosphate + hexadecanoyl-CoA = 1-(9Z)-octadecenoyl-2-hexadecanoyl-sn-glycero-3-phosphate + CoA
Rhea reaction RHEA:37143

Left side:
- 1-(9Z-octadecenoyl)-sn-glycero-3-phosphate [1-oleoyl-sn-glycero-3-phosphate(2−)]: CHEBI:74544; formula C21H39O7P, charge -2; SMILES CCCCCCCC/C=C\CCCCCCCC(=O)OC[C@@H](O)COP(=O)([O-])[O-]
- hexadecanoyl-CoA [palmitoyl-CoA(4−)]: CHEBI:57379; formula C37H62N7O17P3S, charge -4; SMILES CCCCCCCCCCCCCCCC(=O)SCCNC(=O)CCNC(=O)[C@H](O)C(C)(C)COP(=O)([O-])OP(=O)([O-])OC[C@H]1O[C@@H](n2cnc3c(N)ncnc32)[C@H](O)[C@@H]1OP(=O)([O-])[O-]
Right side:
- 1-(9Z)-octadecenoyl-2-hexadecanoyl-sn-glycero-3-phosphate [1-oleoyl-2-palmitoyl-sn-glycero-3-phosphate(2−)]: CHEBI:74551; formula C37H69O8P, charge -2; SMILES CCCCCCCC/C=C\CCCCCCCC(=O)OC[C@H](COP(=O)([O-])[O-])OC(=O)CCCCCCCCCCCCCCC
- CoA [coenzyme A(4−)]: CHEBI:57287; formula C21H32N7O16P3S, charge -4; SMILES CC(C)(COP(=O)([O-])OP(=O)([O-])OC[C@H]1O[C@@H](n2cnc3c(N)ncnc32)[C@H](O)[C@@H]1OP(=O)([O-])[O-])[C@@H](O)C(=O)NCCC(=O)NCCS
Reaction SMILES (left to right): CCCCCCCC/C=C\CCCCCCCC(=O)OC[C@@H](O)COP(=O)([O-])[O-].CCCCCCCCCCCCCCCC(=O)SCCNC(=O)CCNC(=O)[C@H](O)C(C)(C)COP(=O)([O-])OP(=O)([O-])OC[C@H]1O[C@@H](N2C=NC3=C2N=CN=C3N)[C@H](O)[C@@H]1OP(=O)([O-])[O-]>>CCCCCCCC/C=C\CCCCCCCC(=O)OC[C@H](COP(=O)([O-])[O-])OC(=O)CCCCCCCCCCCCCCC.CC(C)(COP(=O)([O-])OP(=O)([O-])OC[C@H]1O[C@@H](N2C=NC3=C2N=CN=C3N)[C@H](O)[C@@H]1OP(=O)([O-])[O-])[C@@H](O)C(=O)NCCC(=O)NCCS
Status: approved, chemically balanced.
Gene Ontology function: GO:0003841 1-acylglycerol-3-phosphate O-acyltransferase activity
Specific form of: a 1-acyl-sn-glycero-3-phosphate + hexadecanoyl-CoA = 1-acyl-2-hexadecanoyl-sn-glycero-3-phosphate + CoA (RHEA:33315)

Enzymes curated in Swiss-Prot (27 proteins, 10 organisms):
- Homo sapiens (Human): AGPAT2, 1-acyl-sn-glycerol-3-phosphate acyltransferase beta (O15120; physiological direction left-to-right; experimental; PMID:21873652); GPAT3, Glycerol-3-phosphate acyltransferase 3 (Q53EU6; physiological direction left-to-right; experimental; PMID:19318427); LCLAT1, Lysocardiolipin acyltransferase 1 (Q6UWP7; physiological direction left-to-right; experimental; PMID:16620771); LPCAT2, Lysophosphatidylcholine acyltransferase 2 (Q7L5N7; physiological direction left-to-right; experimental; PMID:20363836); ABHD5, 1-acylglycerol-3-phosphate O-acyltransferase ABHD5 (Q8WTS1; physiological direction left-to-right; experimental; PMID:18606822); AGPAT1, 1-acyl-sn-glycerol-3-phosphate acyltransferase alpha (Q99943; physiological direction left-to-right; experimental; PMID:21873652, PMID:9461603); PNPLA3, 1-acylglycerol-3-phosphate O-acyltransferase PNPLA3 (Q9NST1; physiological direction left-to-right; experimental; PMID:22560221)
- Mus musculus (Mouse): Agpat1, 1-acyl-sn-glycerol-3-phosphate acyltransferase alpha (O35083; physiological direction left-to-right; by similarity); Lclat1, Lysocardiolipin acyltransferase 1 (Q3UN02; physiological direction left-to-right; by similarity); Lpcat2, Lysophosphatidylcholine acyltransferase 2 (Q8BYI6; physiological direction left-to-right; by similarity); Gpat3, Glycerol-3-phosphate acyltransferase 3 (Q8C0N2; physiological direction left-to-right; by similarity); Agpat2, 1-acyl-sn-glycerol-3-phosphate acyltransferase beta (Q8K3K7; physiological direction left-to-right; by similarity); Pnpla3, 1-acylglycerol-3-phosphate O-acyltransferase Pnpla3 (Q91WW7; physiological direction left-to-right; experimental; PMID:22560221); Abhd5, 1-acylglycerol-3-phosphate O-acyltransferase ABHD5 (Q9DBL9; physiological direction left-to-right; experimental; PMID:19801371)
- Bos taurus (Bovine): AGPAT1, 1-acyl-sn-glycerol-3-phosphate acyltransferase alpha (Q95JH2; physiological direction left-to-right; by similarity)
- Danio rerio (Zebrafish) (Brachydanio rerio): lpcat2, Lysophosphatidylcholine acyltransferase 2 (Q502J0; physiological direction left-to-right; by similarity); gpat3, Glycerol-3-phosphate acyltransferase 3 (Q6DG38; physiological direction left-to-right; by similarity); lclat1, Lysocardiolipin acyltransferase 1 (Q6NYV8; physiological direction left-to-right; by similarity)
- Gallus gallus (Chicken): LCLAT1, Lysocardiolipin acyltransferase 1 (Q5F3X0; physiological direction left-to-right; by similarity); GPAT3, Glycerol-3-phosphate acyltransferase 3 (Q5ZLL8; physiological direction left-to-right; by similarity)
- Ovis aries (Sheep): AGPAT1, 1-acyl-sn-glycerol-3-phosphate acyltransferase alpha (Q95JH0; physiological direction left-to-right; by similarity)
- Pongo abelii (Sumatran orangutan) (Pongo pygmaeus abelii): ABHD5, 1-acylglycerol-3-phosphate O-acyltransferase ABHD5 (Q5RBI4; physiological direction left-to-right; by similarity)
- Rattus norvegicus (Rat): Lpcat2, Lysophosphatidylcholine acyltransferase 2 (P0C1Q3; physiological direction left-to-right; by similarity); Gpat3, Glycerol-3-phosphate acyltransferase 3 (Q4V8J4; physiological direction left-to-right; by similarity); Abhd5, 1-acylglycerol-3-phosphate O-acyltransferase ABHD5 (Q6QA69; physiological direction left-to-right; by similarity)
- Sus scrofa (Pig): ABHD5, 1-acylglycerol-3-phosphate O-acyltransferase ABHD5 (Q5EE05; physiological direction left-to-right; by similarity)
- Xenopus laevis (African clawed frog): gpat3, Glycerol-3-phosphate acyltransferase 3 (Q68F37; physiological direction left-to-right; by similarity)

Literature: PMID:22560221, PMID:21873652, PMID:16620771, PMID:19318427, PMID:20363836, PMID:19801371, PMID:9461603
